F13A1 (Homo sapiens): relations recorded in HumanCyc
Pathway Commons derived these pairs by rule from the database's reactions. Any PMIDs belong to those reactions, and may not test the pair.

F13A1 catalyses a step that follows the step catalysed by ABHD14B [PMID 21742792, 31478652]; PARK7 [PMID 21742792, 25416785].
F13A1 catalyses a step that precedes the step catalysed by CPS1 [PMID 6249820, 7248316, 21742792]; GLUL [PMID 8551033, 9359847, 21742792]; GMPR [PMID 21742792]; GMPR2 [PMID 21742792]; GNPDA1 [PMID 21742792]; GNPDA2 [PMID 21742792].
F13A1 controls consumption of L-glutaminyl-peptide [PMID 21742792].
F13A1 controls production of ammonium [PMID 21742792].
F13A1 is in a complex with F13B [PMID 12524220, 14681455, 27363989].